TYRO3 protein tyrosine kinase
Class: catalytic receptor
Family: Type XI RTKs: TAM (TYRO3-, AXL- and MER-TK) receptor family
Genes: human TYRO3; mouse Tyro3; rat Tyro3

Ligands:
1. Endogenous: growth arrest specific protein 6 [GAS6] (non-selective; human; PMID 8939948)
2. Endogenous: protein S [PROS1] (non-selective; human; PMID 7867073)
3. A-910 (inhibitor, inhibition; pIC50 6.3; human; PMID 39283694)
4. BMS-777607 (inhibitor, inhibition; pIC50 8.4; human; PMID 19260711)
5. LDC1267 (inhibitor, inhibition; pIC50 8.1; human; PMID 24553136)
6. MerTK inhibitor 11 (inhibitor, inhibition; pIC50 6.0; human; PMID 40391976)
7. SLC-391 (inhibitor, inhibition; pIC50 6.3; human)
8. UNC4203 (inhibitor, inhibition; pKi 8.4; human; PMID 30347155)
9. UNC8969 (inhibitor, inhibition; pIC50 7.2; human; PMID 38556760)
10. compound 21 [PMID: 23312943] (inhibitor, inhibition, selective; pIC50 9.1; human; PMID 23312943)